Possible Homo sapiens genes, matched automatically to the figure's text: PDK1, NLRP3, MTOR

Caption: Defects in the insulin signaling pathway in PCOS ovaries
Paper: Therapeutic Effects and Molecular Mechanism of Chlorogenic Acid on Polycystic Ovarian Syndrome: Role of HIF-1alpha. Zhenghong Zhang, et al. Nutrients. 2023 Jul;15(13). PMC10343257, F10
Pathway figure: Therapeutic Effects and Molecular Mechanism of Chlorogenic Acid on Polycystic Ovarian Syndrome: Role of HIF-1alpha
